MNXR111801: S-adenosyl-L-methionine:6-thioguanosine monophosphate S-methyltransferase

Reaction: 6-Methylthioguanosine monophosphate (MNXM10372) + S-adenosyl-L-homocysteine (MNXM1102167) + H(+) (MNXM1) = S-adenosyl-L-methionine (MNXM1363767) + 6-Thioguanosine monophosphate (MNXM5574)
Mass and charge balanced.
EC numbers: 2.1.1.67 (thiopurine S-methyltransferase)

The same reaction in each source database:
- KEGG R08246 (S-adenosyl-L-methionine:6-thioguanosine monophosphate S-methyltransferase): 6-Thioguanosine monophosphate + S-Adenosyl-L-methionine <=> 6-Methylthioguanosine monophosphate + S-Adenosyl-L-homocysteine
- ModelSEED rxn11774 (S-adenosyl-L-methionine:6-thioguanosine monophosphate S-methyltransferase; R08246; S-adenosyl-L-methionine:6-thioguanosine monophosphate): S-Adenosyl-L-methionine + 6-Thioguanosine monophosphate = S-Adenosyl-homocysteine + H+ + 6-Methylthioguanosine monophosphate
